32 reactions in ModelSEED biochemistry, ordered through shared intermediates.

1. rxn00025 | beta-Carotene:oxygen 15,15'-oxidoreductase (bond-cleaving) | O2 + beta-Carotene => 2 Retinal | EC 1.13.11.63, 1.14.99.36
2. rxn01529 | retinal:NAD+ oxidoreductase | H2O + NAD + Retinal => NADH + 2 H+ + Tretin M | EC 1.2.1.36; dG'0 -9.2 +/- 0.7 kcal/mol (eQuilibrator)
3. rxn02078 | R02902 | UDPglucuronate + Tretin M <=> UDP + Retinoyl glucuronide | EC 2.4.1.17; dG'0 3.6 +/- 0.7 kcal/mol (eQuilibrator)
4. rxn06275 | R02904 | Rhodopsin <=> 11-cis-Retinal
5. rxn02183 | 11-cis-retinol:NAD+ oxidoreductase | NADH + H+ + 11-cis-Retinal <=> NAD + 11-cis-Retinol | EC 1.1.1.315; dG'0 -0.7 +/- 1.4 kcal/mol (openTECR)
6. rxn11891 | 11-cis-retinol: NADP+ oxidoreductase | NADP + 11-cis-Retinol <=> NADPH + H+ + 11-cis-Retinal | EC 1.1.1.-
7. rxn02714 | R03836 | 11-cis-Retinal <=> Iodopsin
8. rxn07195 | all-trans-13,14-dihydroretinol:acceptor 13,14-oxidoreductas | 13,14-Dihydroretinol + A <=> Retinol + AH2 | EC 1.3.99.23
9. rxn01530 | retinol:NAD+ oxidoreductase | NAD + Retinol <=> NADH + H+ + Retinal | EC 1.1.1.1, 1.1.1.105; dG'0 0.7 +/- 1.4 kcal/mol (openTECR)
10. rxn01531 | Retinal:oxygen oxidoreductase | H2O + O2 + Retinal => H2O2 + H+ + Tretin M | EC 1.2.3.1, 1.2.3.11
11. rxn11900 | R08390 | NADPH + O2 + H+ + Tretin M => H2O + NADP + all-trans-18-Hydroxyretinoic acid | EC 1.14.14.1
12. rxn11893 | 9-cis-retinol:NAD+ oxidoreductase | NAD + 9-cis-Retinol <=> NADH + H+ + 9-cis-Retinal | EC 1.1.1.-, 1.1.1.315; dG'0 0.7 +/- 1.4 kcal/mol (openTECR)
13. rxn11895 | retinal:oxygen oxidoreductase | H2O + O2 + 9-cis-Retinal => H2O2 + H+ + 9-cis-Retinoic acid | EC 1.2.3.11
14. rxn11894 | R08383 | NADP + 9-cis-Retinol <=> NADPH + H+ + 9-cis-Retinal | EC 1.1.1.-; dG'0 6.9 +/- 0.3 kcal/mol (eQuilibrator)
15. rxn11896 | retinal:NAD+ oxidoreductase | H2O + NAD + 9-cis-Retinal => NADH + 2 H+ + 9-cis-Retinoic acid | EC 1.2.1.36; dG'0 -8.6 +/- 0.4 kcal/mol (eQuilibrator)
16. rxn01533 | R02127 | Retinal <=> Metarhodopsin
17. rxn01701 | Palmitoyl-CoA:retinol O-acyltransferase | Palmitoyl-CoA + Retinol => CoA + Retinol palmitate | EC 2.3.1.76
18. rxn01702 | retinyl-palmitate palmitohydrolase | H2O + Retinol palmitate <=> H+ + Palmitate + Retinol | EC 3.1.1.-, 3.1.1.1, 3.1.1.21; dG'0 3.6 +/- 0.0 kcal/mol (openTECR)
19. rxn06160 | Acyl-CoA:retinol O-acyltransferase | Retinol + Acyl-CoA <=> CoA + Retinyl ester | EC 2.3.1.76
20. rxn11898 | all-trans-retinyl ester acylhydrolase, 11-cis-retinol forming | H2O + Retinyl ester <=> Carboxylic acid + 11-cis-Retinol | EC 3.1.1.64
21. rxn11892 | Palmitoyl-CoA:retinol O-acyltransferase | Palmitoyl-CoA + 11-cis-Retinol <=> CoA + 11-cis-Retinyl palmitate | EC 2.3.1.76; dG'0 -0.7 +/- 0.6 kcal/mol (eQuilibrator)
22. rxn02184 | 11-cis-Retinyl-palmitate acylhydrolase | H2O + 11-cis-Retinyl palmitate => H+ + Palmitate + 11-cis-Retinol | EC 3.1.1.63; dG'0 3.6 +/- 0.0 kcal/mol (openTECR)
23. rxn11899 | phosphatidylcholine:retinol O-acyltransferase | 11-cis-Retinol + Palmitoylphosphatidylcholine <=> 11-cis-Retinyl palmitate + 3-Lysolecithin | EC 2.3.1.135
24. rxn03415 | R05041 | Bathorhodopsin <=> Lumirhodopsin
25. rxn04144 | R06194 | Lumirhodopsin <=> Metarhodopsin
26. rxn11890 | retinol: NADP+ oxidoreductase | NADP + Retinol <=> NADPH + H+ + Retinal | EC 1.1.1.-, 1.1.1.300; dG'0 3.9 +/- 0.5 kcal/mol (eQuilibrator)
27. rxn15305 | R02128 | Retinal <=> Iodopsin + hn
28. rxn11969 | R02905 | hn + Rhodopsin <=> Bathorhodopsin
29. rxn11897 | phosphatidylcholine:retinol O-acyltransferase | Retinol + Lecithin <=> 3-Lysolecithin + Retinyl ester | EC 2.3.1.135
30. rxn39897 | all-trans-retinyl ester acylhydrolase, 11-cis-retinol forming | H2O + Retinyl ester <=> 11-cis-Retinol + Fatty acid
31. rxn11901 | R08391 | NADPH + O2 + H+ + Tretin M => H2O + NADP + all-trans-5,6-Epoxyretinoic acid | EC 1.14.14.1
32. rxn11902 | R08392 | NADPH + O2 + H+ + Tretin M => H2O + NADP + all-trans-4-Hydroxyretinoic acid | EC 1.14.14.1

The KEGG pathway above is Retinol metabolism.